devancosaminyl-vancomycin (cpd33252) in ModelSEED biochemistry

formula C59H62Cl2N8O22, charge 0, mass 1306.085; SMILES C[NH2+][C@H](CC(C)C)C(=O)NC1C(=O)N[C@@H](CC(N)=O)C(=O)NC2C(=O)N[C@H]3C(=O)NC(C(=O)NC(C(=O)[O-])c4cc(O)cc(O)c4-c4cc3ccc4O)[C@H](O)c3ccc(c(Cl)c3)Oc3cc2cc(c3O[C@@H]2O[C@H](CO)[C@@H](O)[C@H](O)[C@H]2O)Oc2ccc(cc2Cl)[C@H]1O; InChIKey QCHYVJAUGVHJHX-XEEDFNFNSA-N

Synonyms: vancomycin pseudoaglycone

MetaCyc CPD-15744

Formed in:
- UDP-glucose + aglucovancomycin B <=> UDP + H+ + devancosaminyl-vancomycin (rxn45415, EC 2.4.1.310)
Consumed in:
- dTDP-L-epivancosamine + devancosaminyl-vancomycin <=> H+ + dTDP + 4-epi-balhimycin (rxn43059, EC 2.4.1.311)
- dTDP-L-vancosamine + devancosaminyl-vancomycin <=> H+ + dTDP + Vancomycin (rxn43141, EC 2.4.1.322)